FEV: pathway-derived functional interactions
Reactome functional interaction network. Organism: Homo sapiens.

- FEV is acted on by [expression control] CTBP2.